Organism: Xanthomonas oryzae pv. oryzae (strain KACC10331 / KXO85)

Sub-pathway: protein N(6)-(lipoyl)lysine from octanoyl-[acyl-carrier-protein]
Step 1 of 2: Octanoyltransferase, gene lipB (XOO3953), UniProt Q5GVR6, EC 2.3.1.181
  octanoyl-[ACP] + L-lysyl-[protein] = N(6)-octanoyl-L-lysyl-[protein] + holo-[ACP] + H(+) [RHEA:17665]
  Location: Cytoplasm
  Function: Catalyzes the transfer of endogenously produced octanoic acid from octanoyl-acyl-carrier-protein onto the lipoyl domains of lipoate-dependent enzymes. Lipoyl-ACP can also act as a substrate although octanoyl-ACP is likely to be the physiological substrate.
  Evidence for the pathway: by sequence model
Step 2 of 2: Lipoyl synthase, gene lipA (XOO3952), UniProt Q5GVR7, EC 2.8.1.8
  [[Fe-S] cluster scaffold protein carrying a second [4Fe-4S](2+) cluster] + N(6)-octanoyl-L-lysyl-[protein] + 2 oxidized [2Fe-2S]-[ferredoxin] + 2 S-adenosyl-L-methionine + 4 H(+) = [[Fe-S] cluster scaffold protein] + N(6)-[(R)-dihydrolipoyl]-L-lysyl-[protein] + 4 Fe(3+) + 2 hydrogen sulfide + 2 5'-deoxyadenosine + 2 L-methionine + 2 reduced [2Fe-2S]-[ferredoxin] [RHEA:16585]
  Cofactors: [4Fe-4S] cluster
  Location: Cytoplasm
  Function: Catalyzes the radical-mediated insertion of two sulfur atoms into the C-6 and C-8 positions of the octanoyl moiety bound to the lipoyl domains of lipoate-dependent enzymes, thereby converting the octanoylated domains into lipoylated derivatives.
  Evidence for the pathway: by sequence model

Pathway: protein lipoylation via endogenous pathway (protein modification) in Xanthomonas oryzae pv. oryzae (strain KACC10331 / KXO85).
